Target: protein phosphatase, Mg2+/Mn2+ dependent 1D
Class: enzyme
Family: Metal-dependent protein phosphatase (PPM) family
Genes: human PPM1D

Ligands:
GSK2830371 (allosteric modulator, inhibition; pIC50 7.1; human; PMID 26358280)
GSK2830371 (allosteric modulator, inhibition, selective; pIC50 7.9; human; PMID 24390428)
SL-176 (inhibitor, inhibition; pIC50 7.0; human; PMID 26358280)